Organism: Bifidobacterium longum (strain NCC 2705)

Sub-pathway: L-seryl-tRNA(Sec) from L-serine and tRNA(Sec)
Step 1 of 1: Serine--tRNA ligase, gene serS (BL1635), UniProt Q8G3W7, EC 6.1.1.11
  tRNA(Ser) + L-serine + ATP = L-seryl-tRNA(Ser) + AMP + diphosphate + H(+) [RHEA:12292]
  tRNA(Sec) + L-serine + ATP = L-seryl-tRNA(Sec) + AMP + diphosphate + H(+) [RHEA:42580]
  Location: Cytoplasm
  Function: Catalyzes the attachment of serine to tRNA(Ser). Is also able to aminoacylate tRNA(Sec) with serine, to form the misacylated tRNA L-seryl-tRNA(Sec), which will be further converted into selenocysteinyl-tRNA(Sec).
  Evidence for the pathway: by sequence model

Pathway: selenocysteinyl-tRNA(Sec) biosynthesis (aminoacyl-trna biosynthesis) in Bifidobacterium longum (strain NCC 2705).
